EC 3.2.1.22: alpha-galactosidase (BRENDA) (part 5 of 19)
Reaction: Hydrolysis of terminal, non-reducing alpha-D-galactose residues in alpha-D-galactosides, including galactose oligosaccharides, galactomannans and galactolipids

Substrates and products (continued):
- p-nitrophenyl-beta-L-arabinopyranoside + H2O -> p-nitrophenol + beta-L-arabinose; Saccharolobus solfataricus [Brouns 2006]
- phenyl alpha-D-galactoside + H2O -> phenol + alpha-D-galactose; Thermotoga maritima [Comfort 2007]
- phenyl alpha-D-galactoside + H2O -> phenol + D-galactose; Vicia faba, Prunus dulcis [Dey 1972]
- phenyl alpha-D-galactoside + methanol -> methyl alpha-D-galactoside + phenol; Trigonella foenum-graecum, Brassica oleracea, Helianthus annuus, Coffea sp., Hordeum sp. [Dey 1972]
- planteose + H2O -> ?; Stachys affinis [Ueno 1980]
- raffinose + galactinol -> stachyose + H2O; Phaseolus vulgaris [Dey 1972]
- raffinose + H2O -> ?; Geobacillus stearothermophilus [Merceron 2012]
- raffinose + H2O -> alpha-D-galactose + sucrose; Bifidobacterium longum subsp. Longum [Sasaki 2021]
- raffinose + H2O -> D-galactose + sucrose; Rhizopus sp., Rhizopus sp. F78, Arabidopsis thaliana, Thermomyces lanuginosus, Thermomyces lanuginosus CBS 395.62/b [Cao 2007, Peters 2010, Rezessy-Szabo 2007b]
- raffinose + H2O -> D-galactose + sucrose (13.5% of the activity with 4-nitrophenyl alpha-D-galactopyranoside); Rhizomucor miehei, Rhizomucor miehei CAU432 [Katrolia 2012]
- raffinose + H2O -> D-galactose + sucrose (assay at pH 7.5, 37°C, 15 min, reaction terminated by 2 min boiling); Cucumis sativus [Hu 2009]
- raffinose + H2O -> D-galactose + sucrose (assay at pH 7.5, 37°C, 20 min, reaction terminated by keeping the reaction mixture in boiling water for 2 min); Cucumis sativus [Meng 2008]
- raffinose + H2O -> sucrose + alpha-D-galactose; Bacillus sp. (in: Bacteria), Micrococcus sp., Thermotoga maritima, Thermus sp. T2, Thermomyces lanuginosus, Thermomyces lanuginosus IMI 158749, Bifidobacterium breve, Bifidobacterium breve 203, Helianthus annuus, Arachis hypogaea, Thermotoga maritima DSM 3109, Oryza sativa, Saccharolobus solfataricus, Saccharolobus solfataricus P2, Aspergillus terreus, Penicillium canescens, Rhizopus sp. ACCC 30795, Flavobacterium sp., Bispora sp., Aspergillus nidulans, Saccharomyces cerevisiae, Rasamsonia emersonii [Akiba 1976, Liebl 1998, Ishiguro 2001, Puchart 2000, Xiao 2000, Kim 2003, Bryant 2001, Miller 2001, Kim 2002, Brouns 2006, Shankar 2009, Sinitsyna 2008, Cao 2009b, Lee 2009, Ferreira 2011, Zhou 2010, Wang 2010, Nakai 2010, Fernandez-Leiro 2010b, Simila 2010]
- raffinose + H2O -> sucrose + alpha-D-galactose (1.89% relative activity compared to p-nitrophenyl alpha-D-galactoside); Oryza sativa [Li 2007]
- raffinose + H2O -> sucrose + alpha-D-galactose (10.1% relative activity compared to p-nitrophenyl alpha-D-galactoside); Oryza sativa [Li 2007]
- raffinose + H2O -> sucrose + alpha-D-galactose (20% of the Vmax with p-nitrophenyl alpha-D-galactopyranoside); Tenebrio molitor [Grossmann 2001]
- raffinose + H2O -> sucrose + alpha-D-galactose (Vmax is 1.8fold higher than that with p-nitrophenyl alpha-D-galactopyranoside); Spodoptera frugiperda [Grossmann 2001]
- raffinose + H2O -> sucrose + alpha-D-galactose (enzyme P1: 11.8% of the activity with p-nitrophenyl alpha-D-galactopyranoside. Enzyme P2: 54.3% of the activity with p-nitrophenyl alpha-D-galactopyranoside); Glycine max [Guimaraes 2001]
- raffinose + H2O -> sucrose + D-galactose; Vicia faba, Vicia sativa, Escherichia coli, Aspergillus niger, Medicago sativa, Prunus dulcis, Coffea sp., Umbelopsis vinacea, Vicia dumetorum, Vigna unguiculata, Monascus pilosus, Lens culinaris, Citrullus lanatus, Bacteroides ovatus, Trametes cinnabarina, Aspergillus tamarii, Solanum lycopersicum, Cucurbita pepo, Saccharum officinarum, Stachys affinis, Cucumis sativus, Saccharomyces pastorianus, Geobacillus stearothermophilus, Geobacillus stearothermophilus NUB3621, Streptococcus pneumoniae, Trichoderma reesei, Trichoderma reesei RUT C-30, Thermotoga neapolitana, Thermotoga neapolitana DSM Z5068, Saccharopolyspora erythraea, Thermomyces lanuginosus, Thermomyces lanuginosus CBS 395.62/b, Lacticaseibacillus casei, Streptococcus thermophilus, Lactobacillus delbrueckii, Lactobacillus acidophilus, Bifidobacterium longum, Bifidobacterium animalis subsp. lactis, Bifidobacterium animalis subsp. lactis LAFTI B94, Bifidobacterium longum LAFTI Bl536, Streptococcus thermophilus St1342, Bifidobacterium adolescentis, Geobacillus stearothermophilus NCIM-5146, Fusarium sp., Fusarium sp. F75, Penicillium canescens, Halalkalibacterium halodurans, Tachigali multijuga [Dey 1972, Beutler 1989, Crueger 1984, Alani 1989, Shibuya 1997, Wong 1986, Dey 1983, Itoh 1986, Gheradini 1985, Ohtakara 1984, Civas 1984a, Civas 1984b, Pressey 1984, Gaudreault 1983, Chinen 1981, Ueno 1980, Smart 1980, Itoh 1979, Lazo 1978, Adya 1977, Kawamura 1976, Dey 1994, Fridjonsson 1999, Rosenow 1999, Zeilinger 1993]
- raffinose + H2O -> sucrose + D-galactose; further papers [Miller 2001, Post 2005, Rezessy-Szabo 2007a, Donkor 2007, Holt 2008, Gote 2006, Cao 2009a, Sinitsyna 2008, Anggraeni 2008, Fialho 2008]
- raffinose + H2O -> sucrose + D-galactose (30.60% activity relative to p-nitrophenyl alpha-D-galactopyranoside); Glycine max [Falkoski 2006]
- raffinose + H2O -> sucrose + D-galactose (49.95% activity compared to 4-nitrophenyl alpha-D-glucopyranoside); Diehliomyces microsporus [Yang 2015]
- raffinose + H2O -> sucrose + D-galactose (60.65% activity relative to p-nitrophenyl alpha-D-galactopyranoside); Penicillium griseoroseum [Falkoski 2006]
- raffinose + H2O -> sucrose + D-galactose (78.57% activity relative to p-nitrophenyl alpha-D-galactopyranoside); Aspergillus terreus [Falkoski 2006]
- raffinose + H2O -> sucrose + D-galactose (best substrate); Debaryomyces hansenii, Debaryomyces hansenii UFV-1 [Baffa Junior 2018]
- raffinose + H2O -> sucrose + D-galactose (intracellular enzyme); Debaryomyces hansenii, Debaryomyces hansenii UFV-1 [Viana 2009]
- raffinose + H2O -> sucrose + D-galactose (worst substrate); Sphingomonas sp., Sphingomonas sp. JB13 [Zhou 2012]
- raffinose + melibiose -> stachyose + H2O; Streptococcus equinus [Dey 1972]
- raffinose + methanol -> methyl alpha-D-galactoside + verbascose + ajugose; Coffea sp. [Dey 1972]
- raffinose + raffinose -> ?; Streptococcus pneumoniae [Dey 1972]
- raffinose-alternansucrase-derived oligosaccharide + ? -> ? (1.67fold increased activity compared to raffinose); Bifidobacterium adolescentis [Holt 2008]
- sorbitol + phenyl alpha-D-galactoside -> ?; Trigonella foenum-graecum [Dey 1972]
- soybean meal + H2O -> ?; Sphingomonas sp., Sphingomonas sp. JB13 [Zhou 2012]
- stachyose + 2 H2O -> 2 alpha-D-galactose + sucrose; Thermus sp. T2, Bifidobacterium breve, Bifidobacterium breve 203, Helianthus annuus, Thermotoga neapolitana, Thermotoga neapolitana DSM Z5068, Oryza sativa, Thermomyces lanuginosus, Thermomyces lanuginosus CBS 395.62/b, Rhizopus sp., Rhizopus sp. F78, Lacticaseibacillus casei, Streptococcus thermophilus, Lactobacillus delbrueckii, Lactobacillus acidophilus, Bifidobacterium longum, Bifidobacterium animalis subsp. lactis, Bifidobacterium animalis subsp. lactis LAFTI B94, Bifidobacterium longum LAFTI Bl536, Streptococcus thermophilus St1342, Saccharolobus solfataricus, Saccharolobus solfataricus P2, Geobacillus stearothermophilus, Geobacillus stearothermophilus NCIM-5146, Rhizopus sp. ACCC 30795, Aspergillus terreus, Flavobacterium sp., Bispora sp., Rasamsonia emersonii [Ishiguro 2001, Xiao 2000, Kim 2003, Miller 2001, Kim 2002, Rezessy-Szabo 2007a, Cao 2007, Donkor 2007, Brouns 2006, Gote 2006, Cao 2009b, Ferreira 2011, Zhou 2010, Wang 2010, Simila 2010]
- stachyose + 2 H2O -> 2 alpha-D-galactose + sucrose (0.47% relative activity compared to p-nitrophenyl alpha-D-galactoside); Oryza sativa [Li 2007]
- stachyose + 2 H2O -> 2 alpha-D-galactose + sucrose (1.9% relative activity compared to p-nitrophenyl alpha-D-galactoside); Oryza sativa [Li 2007]
- stachyose + 2 H2O -> 2 alpha-D-galactose + sucrose (11.74% activity relative to p-nitrophenyl alpha-D-galactopyranoside); Glycine max [Falkoski 2006]
- stachyose + 2 H2O -> 2 alpha-D-galactose + sucrose (17.8% of the Vmax with p-nitrophenyl alpha-D-galactopyranoside); Tenebrio molitor [Grossmann 2001]
- stachyose + 2 H2O -> 2 alpha-D-galactose + sucrose (20fold less active than with raffinose); Thermotoga maritima, Thermotoga maritima DSM 3109 [Miller 2001]
- stachyose + 2 H2O -> 2 alpha-D-galactose + sucrose (78.65% activity relative to p-nitrophenyl alpha-D-galactopyranoside); Penicillium griseoroseum [Falkoski 2006]
- stachyose + 2 H2O -> 2 alpha-D-galactose + sucrose (85.71% activity relative to p-nitrophenyl alpha-D-galactopyranoside); Aspergillus terreus [Falkoski 2006]
- stachyose + 2 H2O -> 2 alpha-D-galactose + sucrose (Vmax is 2fold higher than that with p-nitrophenyl alpha-D-galactopyranoside); Spodoptera frugiperda [Grossmann 2001]
- stachyose + 2 H2O -> 2 alpha-D-galactose + sucrose (enzyme P1: 5% of the activity with p-nitrophenyl alpha-D-galactopyranoside. Enzyme P2: 10.5% of the activity with p-nitrophenyl alpha-D-galactopyranoside); Glycine max [Guimaraes 2001]
- stachyose + 2 H2O -> 2 alpha-D-galactose + sucrose (high activity with alpha-Gal I, low activity with alpha-Gal II); Aspergillus niger [Ademark 2001]
- stachyose + H2O -> 2 D-galactose + sucrose; Debaryomyces hansenii, Debaryomyces hansenii UFV-1 [Baffa Junior 2018]
- stachyose + H2O -> 2 D-galactose + sucrose (6.4% activity compared to 4-nitrophenyl alpha-D-glucopyranoside); Diehliomyces microsporus [Yang 2015]
- stachyose + H2O -> ?; Vicia faba, Escherichia coli, Coffea sp., Umbelopsis vinacea, Vigna unguiculata, Monascus pilosus, Citrullus lanatus, Bacteroides ovatus, Trametes cinnabarina, Aspergillus tamarii, Solanum lycopersicum, Cucurbita pepo, Saccharum officinarum, Cucumis sativus, Trichoderma reesei, Trichoderma reesei RUT C-30, Saccharopolyspora erythraea, Aspergillus terreus, Fusarium sp., Fusarium sp. F75, Penicillium canescens, Tachigali multijuga [Dey 1972, Beutler 1989, Alani 1989, Shibuya 1997, Wong 1986, Itoh 1986, Gheradini 1985, Ohtakara 1984, Civas 1984a, Civas 1984b, Pressey 1984, Gaudreault 1983, Chinen 1981, Smart 1980, Kawamura 1976, Zeilinger 1993, Post 2005, Shankar 2009, Cao 2009a, Sinitsyna 2008, Fialho 2008]
- stachyose + H2O -> ? (intracellular enzyme); Debaryomyces hansenii, Debaryomyces hansenii UFV-1 [Viana 2009]
- stachyose + H2O -> raffinose + D-galactose; Saccharopolyspora erythraea, Oryza sativa, Thermomyces lanuginosus, Thermomyces lanuginosus CBS 395.62/b [Post 2005, Lee 2009, Rezessy-Szabo 2007b]
- stachyose + H2O -> raffinose + D-galactose (31% of the activity with 4-nitrophenyl alpha-D-galactopyranoside); Rhizomucor miehei, Rhizomucor miehei CAU432 [Katrolia 2012]
- stachyose + methanol -> methyl alpha-D-galactoside + verbascose + ajugose; Coffea sp. [Dey 1972]
- stachyose + stachyose -> ?; Streptococcus pneumoniae [Dey 1972]
- sucrose + galactinol -> raffinose + H2O; Phaseolus vulgaris [Dey 1972]
- sucrose + H2O -> alpha-D-glucose + D-fructose; Aspergillus terreus [Ferreira 2011]
- sucrose + H2O -> D-glucose + D-fructose; Umbelopsis vinacea [Crueger 1984]
- sucrose + melibiose -> raffinose + D-glucose; Streptococcus equinus [Dey 1972]
- sucrose + melibiose -> raffinose + stachyose + planteose; Coffea sp. [Dey 1972]
- sucrose + phenyl alpha-D-galactoside -> ?; Vicia sativa, Trigonella foenum-graecum, Plantago ovata [Dey 1972]
- sucrose + phenyl alpha-D-galactoside -> raffinose + stachyose + planteose; Coffea sp. [Dey 1972]
- sucrose + raffinose -> planteose + D-glucose; Triticum sp. [Dey 1972]
- sycamore cell wall + H2O -> ?; Acer pseudoplatanus [Keegstra 1970]
- trehalose + phenyl alpha-D-galactoside -> ?; Trigonella foenum-graecum [Dey 1972]
- verbascose + H2O -> alpha-D-galactose + alpha-D-glucopyranosyl-(1,2)-beta-D-fructofuranoside; Thermotoga neapolitana, Oryza sativa [Miller 2001, Lee 2009]
- verbascose + H2O -> alpha-D-galactose + alpha-D-glucopyranosyl-(1,2)-beta-D-fructofuranoside (20fold less active than with raffinose); Thermotoga maritima [Miller 2001]

Cofactors:
- NAD+; Poterioochromonas malhamensis [Dey 1981b]
- NAD+ (required for enzymatic activity); Citrobacter freundii [Chakladar 2011]

Metals and ions:
- Ba2+, Ca2+, Co2+, Fe3+, K+, Mg2+, Mn2+, Na+, Ni2+, Zn2+ (1 mM) and EDTA (10 mM) have no influence on enzyme activity; Geobacillus stearothermophilus [Gote 2006]
- Ca2+, Cu2+, Fe2+, Mg2+, Mn2+, Ni2+, and Zn2+ do not affect activity; Oryza sativa [Li 2007]
- not influenced by Zn2+, Fe3+, K+, and Cu2+; Sphingomonas sp. [Zhou 2012]
- the addition of other metal ions or chemicals has little or no effect on the activity; Rhizopus sp. ACCC 30795 [Cao 2009b]
- Ag+ (5 mM, 37% residual activity); Thermothielavioides terrestris [Saad 2012]
- Ag+ (inhibits enzymatic activity); Aspergillus terreus [Ferreira 2011]
- Ag2+ (strong inhibitory effect); Priestia megaterium [Patil 2010]
- Ba2+ (5 mM, 87% residual activity); Thermothielavioides terrestris [Saad 2012]
- Ca2+ (109.9% activity at 10 mM); Aspergillus terreus [Falkoski 2006]
- Ca2+ (119.7% activity at 10 mM); Sphingomonas sp. [Zhou 2012]
- Ca2+ (129% of initial activity); Rhizomucor miehei [Katrolia 2012]
- Ca2+ (slight inhibitory effect); Priestia megaterium [Patil 2010]
- Co2+ (195% of initial activity); Rhizomucor miehei [Katrolia 2012]
- Co2+ (isoform Ag-I shows 105% activity at 5 mM Mg2+); Acinetobacter sp. [E 2015]
- Co2+ (strong activation); Halalkalibacterium halodurans [Anggraeni 2008]
- Cr3+ (the activity of recombinant Aga-F78 is significantly enhanced in the presence of Cr3+); Rhizopus sp. ACCC 30795 [Cao 2009b]
- Cu2+ (1 mM, 1.2fold stimulation); Ganoderma lucidum [Sripuan 2003]
- Cu2+ (119% of initial activity); Rhizomucor miehei [Katrolia 2012]
- Cu2+ (inhibits enzymatic activity); Aspergillus terreus [Ferreira 2011]
- Cu2+ (moderate stimulation); Bispora sp. [Wang 2010]
- Cu2+ (strong inhibitory effect); Priestia megaterium [Patil 2010]
- EDTA (5 mM, 88% residual activity); Thermothielavioides terrestris [Saad 2012]
- EDTA (activity enhanced by 2fold); Flavobacterium sp. [Zhou 2010]
- Fe2+ (194% of initial activity); Rhizomucor miehei [Katrolia 2012]
- Fe2+ (5 mM, 77% residual activity); Thermothielavioides terrestris [Saad 2012]
- Fe2+ (strong activation); Halalkalibacterium halodurans [Anggraeni 2008]
- Fe3+ (the activity of recombinant Aga-F78 is significantly enhanced in the presence of Fe3+); Rhizopus sp. ACCC 30795 [Cao 2009b]
- Hg2+ (5 mM, 24% residual activity); Thermothielavioides terrestris [Saad 2012]
- Hg2+ (inhibits enzymatic activity); Aspergillus terreus [Ferreira 2011]
- Hg2+ (strong inhibitory effect); Priestia megaterium [Patil 2010]
- iodoacetate (5 mM, 43% residual activity); Thermothielavioides terrestris [Saad 2012]
- K+ (105.7% activity at 10 mM); Aspergillus terreus [Falkoski 2006]
- K+ (9.5% increased activity at 1 mM); Rhizopus sp. [Cao 2007]
- K+ (activates at 10 mM); Thermomyces lanuginosus [Rezessy-Szabo 2007a]
- K+ (activates the enzyme); Vicia faba [Dey 1972]
- L-cysteine (5 mM, 90% residual activity); Thermothielavioides terrestris [Saad 2012]
- Mg2+ (105.6% activity at 10 mM); Aspergillus terreus [Falkoski 2006]
- Mg2+ (5 mM, 90% residual activity); Thermothielavioides terrestris [Saad 2012]
- Mg2+ (activates at 10 mM); Thermomyces lanuginosus [Rezessy-Szabo 2007a]
- Mg2+ (isoform Ag-I shows 108% activity at 5 mM Mg2+); Acinetobacter sp. [E 2015]
- Mn2+; Escherichia coli, Poterioochromonas malhamensis, Thermomyces lanuginosus [Nagao 1988, Dey 1981b, Rezessy-Szabo 2007b]
- Mn2+ (110.8% activity at 10 mM); Sphingomonas sp. [Zhou 2012]
- Mn2+ (5 mM, 95% residual activity); Thermothielavioides terrestris [Saad 2012]
- Mn2+ (activates at 10 mM); Thermomyces lanuginosus [Rezessy-Szabo 2007a]
- Mn2+ (activity enhanced by 2fold); Flavobacterium sp. [Zhou 2010]
- Mn2+ (required for enzymatic activity); Citrobacter freundii [Chakladar 2011]
- Mn2+ (strong activation); Halalkalibacterium halodurans [Anggraeni 2008]
- Na+ (104.9% activity at 10 mM); Sphingomonas sp. [Zhou 2012]
- Na+ (124.8% activity at 10 mM); Aspergillus terreus [Falkoski 2006]
- NaCl (activation); Homo sapiens [Mae Wan Ho 1973]
- Ni2+ (113.7% activity at 10 mM); Sphingomonas sp. [Zhou 2012]
- Ni2+ (moderate activation); Halalkalibacterium halodurans [Anggraeni 2008]
- Ni2+ (moderate stimulation); Bispora sp. [Wang 2010]
- Ni2+ (slight inhibitory effect); Priestia megaterium [Patil 2010]
- Pb2+ (113.5% activity at 10 mM); Sphingomonas sp. [Zhou 2012]
- Pb2+ (the activity of recombinant Aga-F78 is significantly enhanced in the presence of Pb2+); Rhizopus sp. ACCC 30795 [Cao 2009b]
- SDS (inhibits enzymatic activity); Aspergillus terreus [Ferreira 2011]
- Sodium arsenate (5 mM, 72% residual activity); Thermothielavioides terrestris [Saad 2012]
- Zn2+ (116% of initial activity); Rhizomucor miehei [Katrolia 2012]
- Zn2+ (5 mM, 42% residual activity); Thermothielavioides terrestris [Saad 2012]
- Zn2+ (activity enhanced by 2fold); Flavobacterium sp. [Zhou 2010]
- Zn2+ (moderate activation); Halalkalibacterium halodurans [Anggraeni 2008]
- Zn2+ (moderate stimulation); Bispora sp. [Wang 2010]
- Zn2+ (slight inhibitory effect); Priestia megaterium [Patil 2010]

References:
[Mae Wan Ho 1973] Mae Wan Ho Hydrolysis of ceramide trihexoside by a specific alpha-galactosidase from human liver (1973), Biochem. J., 133, 1-10.
[Dey 1972] Dey, P.M.; Pridham, J.B. Biochemistry of alpha-galactosidases (1972), Adv. Enzymol. Relat. Areas Mol. Biol., 36, 91-130.
[Beutler 1989] Beutler, H.O. Raffinose (1989), Methods Enzym. Anal. , 3rd Ed. (Bergmeyer, H. U. , ed. ), 6, 90-96.
[Crueger 1984] Crueger, A.; Crueger, W. Carbohydrates (1984), Biotechnology (Kieslich, K. , ed. ) Verlag Chemie, Weinheim, 6A, 421-457.
[Alani 1989] Alani, S.R.; Smith, D.M.; Markakis, P. alpha-Galactosidases of Vigna unguiculata (1989), Phytochemistry, 28, 2047-2051.
[Nagao 1988] Nagao, Y.; Nakada, T.; Imoto, M.; Shimamoto, T.; Sakai, S.; Tsuda, M.; Tsuchiya, T. Purification and analysis of the structure of alpha-galactosidase from Escherichia coli (1988), Biochem. Biophys. Res. Commun., 1, 236-241.
[Shibuya 1997] Shibuya, H.; Kobayashi, H.; Sato, T.; Kim, W.S.; Yoshida, S.; Kaneko, S.; Kasamo, K.; Kusakabe, I. Purification, characterization and cDNA cloning of a novel alpha-Galactosidase from Mortierella vinacea (1997), Biosci. Biotechnol. Biochem., 61, 592-598.
[Wong 1986] Wong, H.C.; Hu, C.A.; Yeh, H.L.; Su, W.; Lu, H.C.; Lin, C.F. Production, purification and characterization of alpha-galactosidase from Monascus pilosus (1986), Appl. Environ. Microbiol., 52, 1147-152.
[Dey 1983] Dey, P.M.; Campillo, E.M.D.; Lezica R.P. Characterization of a glycoprotein alpha-Galactosidase from lentil seeds (Lens culinaris) (1983), J. Biol. Chem., 258, 923-929.
[Itoh 1986] Itoh, T.; Uda, Y.; Nakagawa, H. Purification and characterization of alpha-galactosidase from watermelon (1986), J. Biochem., 99, 243-250.
[Gheradini 1985] Gheradini, F.; Babcock, M.; Salyers, A.A. Purification and characterization of two alpha-galactosidases associated with catabolism of guar gum and other alpha-galactosides by Bacteroides ovatus (1985), J. Bacteriol., 161, 500-506.
[Ohtakara 1984] Ohtakara, A.; Mitsutomi, M.; Uchida, Y. Purification and enzymatic properties of alpha-galactosidase from Pycnoporus cinnabarinus (1984), Agric. Biol. Chem., 48, 1319-1327.
[Civas 1984a] Civas, A.; Eberhard, R.; Le Dizet, P.; Petek, F. Glycosidases induced in Aspergillus tamarii. Secreted alpha-D-galactosidase and beta-D-mannase (1984), Biochem. J., 219, 857-863.
[Civas 1984b] Civas, A.; Eberhard, R.; Le Dizet, P.; Petek, F. Glycosidases induced in Aspergillus tamarii. Mycelial alpha-D-galactosidass (1984), Biochem. J., 219, 849-855.
[Pressey 1984] Pressey, R. Tomato alpha-Galactosidases: conversion of human type B erythrocytes to type O (1984), Phytochemistry, 23, 55-58.
[Gaudreault 1983] Gaudreault, P.R.; Webb, J.A. Partial purification and properties of an alkaline alpha-galactosidase from mature leaves of Cucurbita pepo (1983), Plant Physiol., 71, 662-668.
[Chinen 1981] Chinen, I.; Nakamura, T.; Fukuda, N. Purification and properties of alpha-galactosidase from immature stalks of Saccharum officinarum (sugar cane) (1981), J. Biochem., 90, 1453-1461.
[Dey 1981b] Dey, P.M.; Kaus, H. alpha-Galactosidase of Proterioochromonas malhamensis (1981), Phytochemistry, 20, 45-48.
[Ueno 1980] Ueno, Y.; Ikami, T.; Yamauchi, R.; Kato, K. Purification and some properties of alpha-galactosidase from tubers of Stachys affinis (1980), Agric. Biol. Chem., 44, 2623-2629.
[Smart 1980] Smart, E.L.; Pharr, D.M. Characterization of alpha-Galactosidas from cucumber leaves (1980), Plant Physiol., 66, 731-734.
[Itoh 1979] Itoh, T.; Shimura, S.; Adachi, S. alpha-galactosidase from alfalfa seeds (Medicago, sativa L.) (1979), Agric. Biol. Chem., 43, 1499-1504.
[Lazo 1978] Lazo, P.S.; Ochoa, A.G.; Gascon, S. alpha-Galactosidase (melibiase) from Saccharomyces carlsbergensis: structural and kinetic properties (1978), Arch. Biochem. Biophys., 191, 316-324.
[Adya 1977] Adya, S.; Elbein, A.D. Glycoprotein enzymes secreted by Aspergillus niger: purification and properties of alpha-galactosidase (1977), J. Bacteriol., 129, 850-856.
[Akiba 1976] Akiba, T.; Horikoshi, K. Properties of alpha-galactosidases of alkalophilic bacteria (1976), Agric. Biol. Chem., 40, 1851-1855.
[Kawamura 1976] Kawamura, S.; Kasai, T.; Tanusi, S. Purification ans properties of alpha-galactosidase from Escherichia coli subsp. communior IAM 1272 (1976), Agric. Biol. Chem., 40, 641-648.
[Dey 1994] Dey, P.M.; Wallenfels, K. Isolation and characterization of alpha-Galactosidas from Lens esculanta (1994), Eur. J. Biochem., 50, 107-112.
[Fridjonsson 1999] Fridjonsson, O.; Watzlawick, H.; Gehweiler, A.; Mattes, R. Thermostable alpha-Galactosidas from Bacillus stearothermophilus NUB3621: cloning, sequencing and characterization (1999), FEMS Microbiol. Lett., 176, 147-153.
[Rosenow 1999] Rosenow, C.; Maniar, M.; Trias, J. Regulation of the alpha-galactosidase activity in Streptococcus pneumoniae: characterization of the raffinose utilization system (1999), Genome Res., 9, 1189-1197.
[Zeilinger 1993] Zeilinger, S.; Kristufek, D.; Arisan-Atac, I.; Hodits, R.; Kubicek, C.P. Conditions of formation, purification, and characterization of an alpha-galactosidase of Trichoderma reesei RUT C-30 (1993), Appl. Biochem. Biotechnol., 59, 1347-1353.
[Liebl 1998] Liebl, W.; Wagner, B.; Schellhase, J. Properties of an alpha-Galactosidas, and structure of its gene galA, within an alpha- and beta-galactoside utilization gene cluster of the hyperthermophilic bacterium Thermotoga maritima (1998), Syst. Appl. Microbiol., 21, 1-11.
[Ishiguro 2001] Ishiguro, M.; Kaneko, S.; Kuno, A.; Koyama, Y.; Yoshida, S.; Park, G.G.; Sakakibara, Y.; Kusakabe, I.; Kobayashi, H. Purification and characterization of the recombinant Thermus sp. strain T2 alpha-galactosidase expressed in Escherichia coli (2001), Appl. Environ. Microbiol., 67, 1601-1606.
[Puchart 2000] Puchart, V.; Vrsanska, M.; Bhat, M.K.; Biely, P. Purification and characterization of alpha-galactosidase from a thermophilic fungus Thermomyces lanuginosus (2000), Biochim. Biophys. Acta, 1524, 27-37.
[Sripuan 2003] Sripuan, T.; Aoki, K.; Yamamoto, K.; Tongkao, D.; Kumagai, H. Purification and characterization of thermostable alpha-galactosidase from Ganoderma lucidum (2003), Biosci. Biotechnol. Biochem., 67, 1485-1491.
[Xiao 2000] Xiao, M.; Tanaka, K.; Quian, X.M.; Yamamoto, K.; Kumagai, H. High-yield production and characterization of alpha-galactosidase from Bifidobacterium breve grown on raffinose (2000), Biotechnol. Lett., 22, 747-751.
[Kim 2003] Kim, W.D.; Kaneko, S.; Park, G.G.; Tanaka, H.; Kusakabe, I.; Kobayashi, H. Purification and characterization of alpha-galactosidase from sunflower seeds (2003), Biotechnol. Lett., 25, 353-358.
[Grossmann 2001] Grossmann, G.A.; Terra, W.R. alpha-Galactosidases from the larval midgut of Tenebrio molitor (coleoptera) and Spodoptera frugiperda (lepidoptera) (2001), Comp. Biochem. Physiol. B, 128, 109-122.
[Ademark 2001] Ademark, P.; Larsson, M.; Tjerneld, F.; Stalbrand, H. Multiple alpha-galactosidases from Aspergillus niger: purification, characterization and substrate specificities (2001), Enzyme Microb. Technol., 29, 441-448.
[Bryant 2001] Bryant, R.J.; Rao, D.R. Purification and characterization of alpha-galactosidase from peanuts (2001), J. Food Biochem., 25, 139-156.
[Miller 2001] Miller, E.S.; Parker, K.N.; Liebl, W.; Lam, D.; Callem, W.; Snead, M.A.; mathur, E.J.; Short, J.M.; Kelly, R.M. alpha-D-Galactosidases from Thermotoga species (2001), Methods Enzymol., 330, 246-260.
[Guimaraes 2001] Guimaraes, V.M.; Tavares de Rezende, S.; Moreira, M.A.; Goncalves de Barros, E.; Felix, C.R. Characterization of alpha-galactosidases from germinating soybean seed and their use for hydrolysis of oligosaccharides (2001), Phytochemistry, 58, 67-73.
[Kim 2002] Kim, W.D.; Kobayashi, O.; Kaneko, S.; Sakakibara, Y.; Park, G.G.; Kusakabe, I.; Tanaka, H.; Kobayashi, H. alpha-Galactosidase from cultured rice (Oryza sativa L. var. Nipponbare) cells (2002), Phytochemistry, 61, 621-630.
[Post 2005] Post, D.A.; Luebke, V.E. Purification, cloning, and properties of alpha-galactosidase from Saccharopolyspora erythraea and its use as a reporter system (2005), Appl. Microbiol. Biotechnol., 67, 91-96.
[Comfort 2007] Comfort, D.A.; Bobrov, K.S.; Ivanen, D.R.; Shabalin, K.A.; Harris, J.M.; Kulminskaya, A.A.; Brumer, H.; Kelly, R.M. Biochemical analysis of Thermotoga maritima GH36 alpha-galactosidase (TmGalA) confirms the mechanistic commonality of clan GH-D glycoside hydrolases (2007), Biochemistry, 46, 3319-3330.
[Rezessy-Szabo 2007a] Rezessy-Szabo, J.M.; Nguyen, Q.D.; Hoschke, A.; Braet, C.; Hajos, G.; Claeyssens, M. A novel thermostable alpha -galactosidase from the thermophilic fungus Thermomyces lanuginosus CBS 395.62/b: Purification and characterization (2007), Biochim. Biophys. Acta, 1770, 55-62.
[Li 2007] Li, S.; Kim, W.D.; Kaneko, S.; Prema, P.A.; Nakajima, M.; Kobayashi, H. Expression of rice (Oryza sativa L. var. Nipponbare) alpha-galactosidase genes in Escherichia coli and characterization (2007), Biosci. Biotechnol. Biochem., 71, 520-526.
[Cao 2007] Cao, Y.; Yang, P.; Shi, P.; Wang, Y.; Luo, H.; Meng, K.; Zhang, Z.; Wu, N.; Yao, B.; Fan, Y. Purification and characterization of a novel protease-resistant alpha-galactosidase from Rhizopus sp. F78 ACCC 30795 (2007), Enzyme Microb. Technol., 41, 835-841.
[Donkor 2007] Donkor, O.N.; Henriksson, A.; Vasiljevic, T.; Shah, N.P. ?-Galactosidase and proteolytic activities of selected probiotic and dairy cultures in fermented soymilk (2007), Food Chem., 104, 10-20.
[Falkoski 2006] Falkoski, D.L.; Guimaraes, V.M.; Callegari, C.M.; Reis, A.P.; de Barros, E.G.; de Rezende, S.T. Processing of soybean products by semipurified plant and microbial alpha-galactosidases (2006), J. Agric. Food Chem., 54, 10184-10190.
[Brouns 2006] Brouns, S.J.; Smits, N.; Wu, H.; Snijders, A.P; Wright, P.C.; de Vos, W.M.; van der Oost, J. Identification of a novel alpha-galactosidase from the hyperthermophilic archaeon Sulfolobus solfataricus. (2006), J. Bacteriol., 188, 2392-2399.
[Holt 2008] Holt, S.M.; Teresi, J.M.; Cote, G.L. Influence of alternansucrase-derived oligosaccharides and other carbohydrates on alpha-galactosidase and alpha-glucosidase activity in Bifidobacterium adolescentis (2008), Lett. Appl. Microbiol., 46, 73-79.
[Gote 2006] Gote, M.M.; Khan, M.I.; Gokhale, D.V.; Bastawde, K.B.; Khire, J.M. Purification, characterization and substrate specificity of thermostable alpha-galactosidase from Bacillus stearothermophilus (NCIM-5146) (2006), Process Biochem., 41, 1311-1317.
[Shankar 2009] Shankar, S.K.; Dhananjay, S.K.; Mulimani, V.H. Purification and characterization of thermostable alpha-galactosidase from Aspergillus terreus (GR) (2009), Appl. Biochem. Biotechnol., 152, 275-285.
[Cao 2009a] Cao, Y.; Wang, Y.; Meng, K.; Bai, Y.; Shi, P.; Luo, H.; Yang, P.; Zhou, Z.; Zhang, Z.; Yao, B. A novel protease-resistant alpha-galactosidase with high hydrolytic activity from Gibberella sp. F75: gene cloning, expression, and enzymatic characterization (2009), Appl. Microbiol. Biotechnol., 83, 875-884.
[Sinitsyna 2008] Sinitsyna, O.A.; Fedorova, E.A.; Vakar, I.M.; Kondratieva, E.G.; Rozhkova, A.M.; Sokolova, L.M.; Bubnova, T.M.; Okunev, O.N.; Chulkin, A.M.; Vinetsky, Y.P.; Sinitsyn, A.P. Isolation and characterization of extracellular alpha-galactosidases from Penicillium canescens (2008), Biochemistry (Moscow), 73, 97-106.
[Anggraeni 2008] Anggraeni, A.A.; Sakka, M.; Kimura, T.; Ratanakhaokchai, K.; Kitaoka, M.; Sakka, K. Characterization of Bacillus halodurans alpha-galactosidase Mel4A encoded by the mel4A gene (BH2228) (2008), Biosci. Biotechnol. Biochem., 72, 2459-2462.
[Viana 2009] Viana, P.A.; de Rezende, S.T.; Passos, F.M.; Oliveira, J.S.; Teixeira, K.N.; Santos, A.M.; Bemquerer, M.P.; Rosa, J.C.; Santoro, M.M.; Guimaraes, V.M. Debaryomyces hansenii UFV-1 intracellular alpha-galactosidase characterization and comparative studies with the extracellular enzyme (2009), J. Agric. Food Chem., 57, 2515-2522.
[Fialho 2008] Fialho, L.d.S.; Guimaraes, V.M.; Callegari, C.M.; Reis, A.P.; Barbosa, D.S.; Borges, E.E.; Moreira, M.A.; de Rezende, S.T. Characterization and biotechnological application of an acid alpha-galactosidase from Tachigali multijuga Benth. seeds (2008), Phytochemistry, 69, 2579-2585.
[Cao 2009b] Cao, Y.; Wang, Y.; Luo, H.; Shi, P.; Meng, K.; Zhou, Z.; Zhang, Z.; Yao, B. Molecular cloning and expression of a novel protease-resistant GH-36 alpha-galactosidase from Rhizopus sp. F78 ACCC 30795 (2009), J. Microbiol. Biotechnol., 19, 1295-1300.
[Lee 2009] Lee, R.H.; Hsu, J.H.; Huang, H.J.; Lo, S.F.; Chen, S.C. Alkaline alpha-galactosidase degrades thylakoid membranes in the chloroplast during leaf senescence in rice (2009), New Phytol., 184, 596-606.
[Meng 2008] Meng, F.; Hu, L.; Wang, S.; Sui, X.; Wei, L.; Wei, Y.; Sun, J.; Zhang, Z. Effects of exogenous abscisic acid (ABA) on cucumber seedling leaf carbohydrate metabolism under low temperature (2008), Plant Growth Regul., 56, 233-244.
[Hu 2009] Hu, L.; Meng, F.; Wang, S.; Sui, X.; Li, W.; Wei, Y.; Sun, J.; Zhang, Z. Changes in carbohydrate levels and their metabolic enzymes in leaves, phloem sap and mesocarp during cucumber (Cucumis sativus L.) fruit development (2009), Sci. Hortic., 121, 131-137.
[Ferreira 2011] Ferreira, J.G.; Reis, A.P.; Guimaraes, V.M.; Falkoski, D.L.; Fialho, L.d.a..S.; de Rezende, S.T. Purification and characterization of Aspergillus terreus alpha-galactosidases and their use for hydrolysis of soymilk oligosaccharides (2011), Appl. Biochem. Biotechnol., 164, 1111-1125.
[Zhou 2010] Zhou, J.; Shi, P.; Huang, H.; Cao, Y.; Meng, K.; Yang, P.; Zhang, R.; Chen, X.; Yao, B. A new beta-galactosidase from symbiotic Flavobacterium sp. TN17 reveals four residues essential for beta-galactosidase activity of gastrointestinal bacteria (2010), Appl. Microbiol. Biotechnol., 88, 1297-1309.
[Chakladar 2011] Chakladar, S.; Cheng, L.; Choi, M.; Liu, J.; Bennet, A.J. Mechanistic evaluation of MelA alpha-galactosidase from Citrobacter freundii: a family 4 glycosyl hydrolase in which oxidation is rate-limiting (2011), Biochemistry, 50, 4298-4308.
[Wang 2010] Wang, H.; Luo, H.; Li, J.; Bai, Y.; Huang, H.; Shi, P.; Fan, Y.; Yao, B. An alpha-galactosidase from an acidophilic Bispora sp. MEY-1 strain acts synergistically with beta-mannanase (2010), Biores. Technol., 101, 8376-8382.
[Nakai 2010] Nakai, H.; Baumann, M.J.; Petersen, B.O.; Westphal, Y.; Hachem, M.A.; Dilokpimol, A.; Duus, J.?.; Schols, H.A.; Svensson, B. Aspergillus nidulans alpha-galactosidase of glycoside hydrolase family 36 catalyses the formation of alpha-galacto-oligosaccharides by transglycosylation (2010), FEBS J., 277, 3538-3551.
[Fernandez-Leiro 2010b] Fernandez-Leiro, R.; Pereira-Rodriguez, A.; Cerdan, M.E.; Becerra, M.; Sanz-Aparicio, J. Structural analysis of Saccharomyces cerevisiae alpha-galactosidase and its complexes with natural substrates reveals new insights into substrate specificity of GH27 glycosidases (2010), J. Biol. Chem., 285, 28020-28033.
[Patil 2010] Patil, A.G.; K, P.K.; Mulimani, V.H.; Veeranagouda, Y.; Lee, K. alpha-Galactosidase from Bacillus megaterium VHM1 and its application in removal of flatulence-causing factors from soymilk (2010), J. Microbiol. Biotechnol., 20, 1546-1554.
[Simila 2010] Simila, J.; Gernig, A.; Murray, P.; Fernandes, S.; Tuohy, M.G. Cloning and expression of a thermostable alpha-galactosidase from the thermophilic fungus Talaromyces emersonii in the methylotrophic yeast Pichia pastoris (2010), J. Microbiol. Biotechnol., 20, 1653-1663.
[Peters 2010] Peters, S.; Egert, A.; Stieger, B.; Keller, F. Functional identification of Arabidopsis ATSIP2 (At3g57520) as an alkaline alpha-galactosidase with a substrate specificity for raffinose and an apparent sink-specific expression pattern (2010), Plant Cell Physiol., 51, 1815-1819.
[Zhou 2012] Zhou, J.; Dong, Y.; Li, J.; Zhang, R.; Tang, X.; Mu, Y.; Xu, B.; Wu, Q.; Huang, Z. Cloning, heterologous expression, and characterization of novel protease-resistant alpha-galactosidase from new Sphingomonas strain (2012), J. Microbiol. Biotechnol., 22, 1532-1539.
[Merceron 2012] Merceron, R.; Foucault, M.; Haser, R.; Mattes, R.; Watzlawick, H.; Gouet, P. The molecular mechanism of thermostable beta-galactosidases AgaA and AgaB explained by X-ray crystallography and mutational studies (2012), J. Biol. Chem., 287, 39642-39652.
[Keegstra 1970] Keegstra, K.; Albersheim, P. The Involvement of glycosidases in the cell wall metabolism of suspension-cultured Acer pseudoplatanus cells (1970), Plant Physiol., 45, 675-678.
[Saad 2012] Saad, R.R.; Fawzi, E.M. Purification and characterization of a thermostable alpha-galactosidase from Thielavia terrestris NRRL 8126 in solid state fermentation (2012), Acta Biol. Hung., 63, 138-150 .
[Rezessy-Szabo 2007b] Rezessy-Szabo, J.M.; Nguyen, Q.D.; Hoschke, A.; Braet, C.; Hajos, G.; Claeyssens, M. A novel thermostable alpha-galactosidase from the thermophilic fungus Thermomyces lanuginosus CBS 395.62/b purification and characterization (2007), Biochim. Biophys. Acta, 1770, 55-62 .
[Katrolia 2012] Katrolia, P.; Jia, H.; Yan, Q.; Song, S.; Jiang, Z.; Xu, H. Characterization of a protease-resistant alpha-galactosidase from the thermophilic fungus Rhizomucor miehei and its application in removal of raffinose family oligosaccharides (2012), Biores. Technol., 110, 578-586 .
[E 2015] E, S.; Potumarthi, R.; A, N.; Mangamoori, L. Purification and characterisation of intracellular alpha-galactosidases from Acinetobacter sp. (2015), 3 Biotech, 5, 925-932 .
[Yang 2015] Yang, D.; Tian, G.; Du, F.; Zhao, Y.; Zhao, L.; Wang, H.; Ng, T.B. A fungal alpha-galactosidase from Pseudobalsamia microspora capable of degrading raffinose family oligosaccharides (2015), Appl. Biochem. Biotechnol., 176, 2157-2169 .
[Baffa Junior 2018] Baffa Junior, J.; Viana, P.; de Rezende, S.; Soares, N.; Guimaraes, V. Immobilization of an alpha-galactosidase from Debaryomyces hansenni UFV-1 in cellulose film and its application in oligosaccharides hydrolysis (2018), Food Bioprod. Process., 111, 30-36 .
[Sasaki 2021] Sasaki, Y.; Uchimura, Y.; Kitahara, K.; Fujita, K. Characterization of a GH36 alph-D-galactosidase associated with assimilation of gum arabic in Bifidobacterium longum subsp. longum JCM7052 (2021), J. Appl. Glycosci., 68, 47-52 .